hsa-miR-431-3p
Homo sapiens, DIANA-TarBase

Experimentally supported targets (44):
AAR2 ANKRD28 C4orf46 CDC42 CDV3 CNOT8 COL6A2 DCAF10 DNMT1 DYNC1H1 ERP44 FKBP8 GNB2 GRN HEATR1 HNRNPF INPPL1 KAT6A LIG1 LOXL1 MCM2 MDM2 MED12 MRFAP1 NAMPT
NARS1 NAT10 NCAPD3 NPEPPS NUP62 NUP98 PIM1 PLEC RAB10 RHOB SLC7A1 SPAG9 SRSF1 SSR3 TPM3 TRIP12 TUBB2A TUBB4B XBP1
